Model on reprogramming the phospholipid biosynthesis pathway by the p33 replication protein
Tombusviruses upregulate phospholipid biosynthesis via interaction between p33 replication protein and yeast lipid sensor proteins during virus replication in yeast. Daniel Barajas, et al. Virology. ;0:72-80. PMC4775091, F7

Model on reprogramming the phospholipid biosynthesis pathway by the p33 replication protein. (A) In the absence of p33 and when low amount of PA is present in the ER membrane, then Opi1p repressor is released from the ER and relocated to the nucleus to inhibit transcription by Ino2p/Ino4p. This leads to repression of transcription of phospholipid biosynthesis genes and inhibition of phospholipid biosynthesis. (B) The tombusvirus p33 replication protein binds to Opi1p repressor and the Scs2p VAP protein. These interactions prevent the activation and possibly the nuclear relocalization of Opi1p repressor and might lead to degradation of Opi1p. As a consequence, Ino2p/Ino4p transcription activators induce the constitutive transcription of the phospholipid biosynthesis genes, leading to the production of the corresponding mRNAs, followed by new phospholipid synthesis and membrane formation. We propose that these new lipids and membranes are hijacked by the virus for replication in yeast cells.
